Organism: Homo sapiens

Ligands in cell-cell communication lists:
- CP (Ceruloplasmin): listed by CellTalkDB, EMBRACE (via LIANA), LIANA consensus, LRdb, NicheNet v2, OmniPath ligrecextra, Ramilowski 2015, connectomeDB2020, iTALK; secreted ligand; literature supported; PMID 24921009
- HAMP (Hepcidin): listed by NicheNet v1; predicted
- Iron: listed by MEBOCOST; metabolite transporter; PMID 25209728, 30852438, 27667161, 24644245, 21875943, 20675164, 23506870, 21199650, 33787609, 17181986, 14757427, 15338274, 27773819, 23922661, 29212168, 24121729, 28219768, 28978826, 21175851

Receptor: SLC40A1
Protein name: Ferroportin